Haecon_GEMv05: Transport reactions (part 6 of 17)
Organism: Haemonchus contortus
3575 reactions and 234 genes.

858. MAR05819
   isoleucine [extracellular] + Na+ [extracellular] + tyrosine [cytosol] => isoleucine [cytosol] + Na+ [cytosol] + tyrosine [extracellular]
   Genes: V3C99_004581
   Evidence: PMID 14770309, 14770310

859. MAR05706
   isoleucine [cytosol] + Na+ [extracellular] + tyrosine [extracellular] => isoleucine [extracellular] + Na+ [cytosol] + tyrosine [cytosol]
   Genes: V3C99_004581
   Evidence: PMID 14770309, 14770310

860. MAR05821
   isoleucine [extracellular] + leucine [cytosol] + Na+ [extracellular] => isoleucine [cytosol] + leucine [extracellular] + Na+ [cytosol]
   Genes: V3C99_004581
   Evidence: PMID 14770309, 14770310

861. MAR05736
   isoleucine [cytosol] + leucine [extracellular] + Na+ [extracellular] => isoleucine [extracellular] + leucine [cytosol] + Na+ [cytosol]
   Genes: V3C99_004581
   Evidence: PMID 14770309, 14770310

862. MAR05822
   isoleucine [extracellular] + Na+ [extracellular] + proline [cytosol] => isoleucine [cytosol] + Na+ [cytosol] + proline [extracellular]
   Genes: V3C99_004581
   Evidence: PMID 14770309, 14770310

863. MAR05751
   isoleucine [cytosol] + Na+ [extracellular] + proline [extracellular] => isoleucine [extracellular] + Na+ [cytosol] + proline [cytosol]
   Genes: V3C99_004581
   Evidence: PMID 14770309, 14770310

864. MAR05824
   isoleucine [extracellular] + Na+ [extracellular] + valine [cytosol] => isoleucine [cytosol] + Na+ [cytosol] + valine [extracellular]
   Genes: V3C99_004581
   Evidence: PMID 14770309, 14770310

865. MAR05781
   isoleucine [cytosol] + Na+ [extracellular] + valine [extracellular] => isoleucine [extracellular] + Na+ [cytosol] + valine [cytosol]
   Genes: V3C99_004581
   Evidence: PMID 14770309, 14770310

866. MAR05825
   isoleucine [extracellular] + Na+ [extracellular] + threonine [cytosol] => isoleucine [cytosol] + Na+ [cytosol] + threonine [extracellular]
   Genes: V3C99_004581
   Evidence: PMID 14770309, 14770310

867. MAR05796
   isoleucine [cytosol] + Na+ [extracellular] + threonine [extracellular] => isoleucine [extracellular] + Na+ [cytosol] + threonine [cytosol]
   Genes: V3C99_004581
   Evidence: PMID 14770309, 14770310

868. MAR05826
   homoserine [cytosol] + isoleucine [extracellular] + Na+ [extracellular] => homoserine [extracellular] + isoleucine [cytosol] + Na+ [cytosol]
   Genes: V3C99_004581
   Evidence: PMID 14770309, 14770310

869. MAR05800
   homoserine [extracellular] + Na+ [extracellular] + serine [cytosol] => homoserine [cytosol] + Na+ [cytosol] + serine [extracellular]
   Genes: V3C99_004581
   Evidence: PMID 14770309, 14770310

870. MAR05645
   homoserine [cytosol] + Na+ [extracellular] + serine [extracellular] => homoserine [extracellular] + Na+ [cytosol] + serine [cytosol]
   Genes: V3C99_004581 or V3C99_007156
   Evidence: PMID 14770309, 14770310

871. MAR05801
   homoserine [extracellular] + methionine [cytosol] + Na+ [extracellular] => homoserine [cytosol] + methionine [extracellular] + Na+ [cytosol]
   Genes: V3C99_004581
   Evidence: PMID 14770309, 14770310

872. MAR05660
   homoserine [cytosol] + methionine [extracellular] + Na+ [extracellular] => homoserine [extracellular] + methionine [cytosol] + Na+ [cytosol]
   Genes: V3C99_004581 or V3C99_007156
   Evidence: PMID 14770309, 14770310

873. MAR05802
   homoserine [extracellular] + Na+ [extracellular] + tryptophan [cytosol] => homoserine [cytosol] + Na+ [cytosol] + tryptophan [extracellular]
   Genes: V3C99_004581
   Evidence: PMID 14770309, 14770310

874. MAR05675
   homoserine [cytosol] + Na+ [extracellular] + tryptophan [extracellular] => homoserine [extracellular] + Na+ [cytosol] + tryptophan [cytosol]
   Genes: V3C99_004581 or V3C99_007156
   Evidence: PMID 14770309, 14770310

875. MAR05803
   homoserine [extracellular] + Na+ [extracellular] + phenylalanine [cytosol] => homoserine [cytosol] + Na+ [cytosol] + phenylalanine [extracellular]
   Genes: V3C99_004581
   Evidence: PMID 14770309, 14770310

876. MAR05690
   homoserine [cytosol] + Na+ [extracellular] + phenylalanine [extracellular] => homoserine [extracellular] + Na+ [cytosol] + phenylalanine [cytosol]
   Genes: V3C99_004581
   Evidence: PMID 14770309, 14770310

877. MAR05804
   homoserine [extracellular] + Na+ [extracellular] + tyrosine [cytosol] => homoserine [cytosol] + Na+ [cytosol] + tyrosine [extracellular]
   Genes: V3C99_004581
   Evidence: PMID 14770309, 14770310

878. MAR05705
   homoserine [cytosol] + Na+ [extracellular] + tyrosine [extracellular] => homoserine [extracellular] + Na+ [cytosol] + tyrosine [cytosol]
   Genes: V3C99_004581
   Evidence: PMID 14770309, 14770310

879. MAR05806
   homoserine [extracellular] + leucine [cytosol] + Na+ [extracellular] => homoserine [cytosol] + leucine [extracellular] + Na+ [cytosol]
   Genes: V3C99_004581
   Evidence: PMID 14770309, 14770310

880. MAR05735
   homoserine [cytosol] + leucine [extracellular] + Na+ [extracellular] => homoserine [extracellular] + leucine [cytosol] + Na+ [cytosol]
   Genes: V3C99_004581
   Evidence: PMID 14770309, 14770310

881. MAR05807
   homoserine [extracellular] + Na+ [extracellular] + proline [cytosol] => homoserine [cytosol] + Na+ [cytosol] + proline [extracellular]
   Genes: V3C99_004581
   Evidence: PMID 14770309, 14770310

882. MAR05750
   homoserine [cytosol] + Na+ [extracellular] + proline [extracellular] => homoserine [extracellular] + Na+ [cytosol] + proline [cytosol]
   Genes: V3C99_004581
   Evidence: PMID 14770309, 14770310

883. MAR05809
   homoserine [extracellular] + Na+ [extracellular] + valine [cytosol] => homoserine [cytosol] + Na+ [cytosol] + valine [extracellular]
   Genes: V3C99_004581
   Evidence: PMID 14770309, 14770310

884. MAR05780
   homoserine [cytosol] + Na+ [extracellular] + valine [extracellular] => homoserine [extracellular] + Na+ [cytosol] + valine [cytosol]
   Genes: V3C99_004581
   Evidence: PMID 14770309, 14770310

885. MAR05810
   homoserine [extracellular] + Na+ [extracellular] + threonine [cytosol] => homoserine [cytosol] + Na+ [cytosol] + threonine [extracellular]
   Genes: V3C99_004581
   Evidence: PMID 14770309, 14770310

886. MAR05795
   homoserine [cytosol] + Na+ [extracellular] + threonine [extracellular] => homoserine [extracellular] + Na+ [cytosol] + threonine [cytosol]
   Genes: V3C99_004581
   Evidence: PMID 14770309, 14770310

887. MAR05811
   homoserine [extracellular] + isoleucine [cytosol] + Na+ [extracellular] => homoserine [cytosol] + isoleucine [extracellular] + Na+ [cytosol]
   Genes: V3C99_004581
   Evidence: PMID 14770309, 14770310

888. MAR05921
   homoserine [cytosol] + lysine [extracellular] => homoserine [extracellular] + lysine [cytosol]
   Genes: (V3C99_009916 or V3C99_011790) and V3C99_004581
   Evidence: PMID 14770309, 14770310

889. MAR05897
   homoserine [extracellular] + lysine [cytosol] + Na+ [extracellular] => homoserine [cytosol] + lysine [extracellular] + Na+ [cytosol]
   Genes: V3C99_004581
   Evidence: PMID 14770309, 14770310

890. MAR05953
   homoserine [cytosol] + ornithine [extracellular] => homoserine [extracellular] + ornithine [cytosol]
   Genes: (V3C99_009916 or V3C99_011790) and V3C99_004581
   Evidence: PMID 14770309, 14770310

891. MAR05899
   homoserine [extracellular] + Na+ [extracellular] + ornithine [cytosol] => homoserine [cytosol] + Na+ [cytosol] + ornithine [extracellular]
   Genes: V3C99_004581
   Evidence: PMID 14770309, 14770310

892. Transport of L-Homoserine, Mitochondrial (MAR11362)
   homoserine [mitochondria] <=> homoserine [cytosol]

893. MAR05094
   ornithine [extracellular] => ornithine [cytosol]
   Genes: V3C99_011188 or V3C99_013404
   Evidence: PMID 14770310, 11004451, 15465786, 16082501, 17466261, 7718542, 10049700, 10072483, 10391915, 10574970, 11311135, 11389679, 11557028, 11564694, 11742812, 11827462, 12117417, 12824232, 14574404, 7690540, 9751058, 9759917, 12883891, 16288981, 1904693, 4424190, 6432599, 9868191

894. MAR05579
   lysine [cytosol] + ornithine [extracellular] <=> lysine [extracellular] + ornithine [cytosol]
   Genes: V3C99_004581 or V3C99_007156
   Evidence: PMID 14770309, 14770310

895. MAR05071
   lysine [extracellular] => lysine [cytosol]
   Genes: V3C99_011188 or V3C99_013404
   Evidence: PMID 17466261, 7718542, 10049700, 10072483, 10391915, 10574970, 11004451, 11311135, 11389679, 11557028, 11564694, 11742812, 11827462, 12117417, 12824232, 14574404, 14770310, 7690540, 9751058, 9759917, 12883891, 16288981, 1904693, 4424190, 6432599, 9868191, 15465786, 16082501

896. MAR05842
   lysine [cytosol] + Na+ [extracellular] + serine [extracellular] => lysine [extracellular] + Na+ [cytosol] + serine [cytosol]
   Genes: V3C99_004581 or V3C99_009916 or V3C99_011790
   Evidence: PMID 14770309, 14770310

897. MAR05910
   lysine [extracellular] + serine [cytosol] => lysine [cytosol] + serine [extracellular]
   Genes: (V3C99_009916 or V3C99_011790) and V3C99_004581
   Evidence: PMID 14770309, 14770310

898. MAR05847
   lysine [cytosol] + methionine [extracellular] + Na+ [extracellular] => lysine [extracellular] + methionine [cytosol] + Na+ [cytosol]
   Genes: V3C99_004581
   Evidence: PMID 14770309, 14770310

899. MAR05911
   lysine [extracellular] + methionine [cytosol] => lysine [cytosol] + methionine [extracellular]
   Genes: (V3C99_009916 or V3C99_011790) and V3C99_004581
   Evidence: PMID 14770309, 14770310

900. MAR05852
   lysine [cytosol] + Na+ [extracellular] + tryptophan [extracellular] => lysine [extracellular] + Na+ [cytosol] + tryptophan [cytosol]
   Genes: V3C99_004581
   Evidence: PMID 14770309, 14770310

901. MAR05912
   lysine [extracellular] + tryptophan [cytosol] => lysine [cytosol] + tryptophan [extracellular]
   Genes: (V3C99_009916 or V3C99_011790) and V3C99_004581
   Evidence: PMID 14770309, 14770310

902. MAR05857
   lysine [cytosol] + Na+ [extracellular] + phenylalanine [extracellular] => lysine [extracellular] + Na+ [cytosol] + phenylalanine [cytosol]
   Genes: V3C99_004581
   Evidence: PMID 14770309, 14770310

903. MAR05913
   lysine [extracellular] + phenylalanine [cytosol] => lysine [cytosol] + phenylalanine [extracellular]
   Genes: (V3C99_009916 or V3C99_011790) and V3C99_004581
   Evidence: PMID 14770309, 14770310

904. MAR05862
   lysine [cytosol] + Na+ [extracellular] + tyrosine [extracellular] => lysine [extracellular] + Na+ [cytosol] + tyrosine [cytosol]
   Genes: V3C99_004581
   Evidence: PMID 14770309, 14770310

905. MAR05914
   lysine [extracellular] + tyrosine [cytosol] => lysine [cytosol] + tyrosine [extracellular]
   Genes: (V3C99_009916 or V3C99_011790) and V3C99_004581
   Evidence: PMID 14770309, 14770310

906. MAR05872
   leucine [extracellular] + lysine [cytosol] + Na+ [extracellular] => leucine [cytosol] + lysine [extracellular] + Na+ [cytosol]
   Genes: V3C99_004581
   Evidence: PMID 14770309, 14770310

907. MAR05640
   leucine [cytosol] + Na+ [extracellular] + serine [extracellular] => leucine [extracellular] + Na+ [cytosol] + serine [cytosol]
   Genes: V3C99_004581 or V3C99_007156
   Evidence: PMID 14770309, 14770310

908. MAR05725
   leucine [extracellular] + Na+ [extracellular] + serine [cytosol] => leucine [cytosol] + Na+ [cytosol] + serine [extracellular]
   Genes: V3C99_004581
   Evidence: PMID 14770309, 14770310

909. MAR05655
   leucine [cytosol] + methionine [extracellular] + Na+ [extracellular] => leucine [extracellular] + methionine [cytosol] + Na+ [cytosol]
   Genes: V3C99_004581 or V3C99_007156
   Evidence: PMID 14770309, 14770310

910. MAR05726
   leucine [extracellular] + methionine [cytosol] + Na+ [extracellular] => leucine [cytosol] + methionine [extracellular] + Na+ [cytosol]
   Genes: V3C99_004581
   Evidence: PMID 14770309, 14770310

911. MAR05670
   leucine [cytosol] + Na+ [extracellular] + tryptophan [extracellular] => leucine [extracellular] + Na+ [cytosol] + tryptophan [cytosol]
   Genes: V3C99_004581 or V3C99_007156
   Evidence: PMID 14770309, 14770310

912. MAR05727
   leucine [extracellular] + Na+ [extracellular] + tryptophan [cytosol] => leucine [cytosol] + Na+ [cytosol] + tryptophan [extracellular]
   Genes: V3C99_004581
   Evidence: PMID 14770309, 14770310

913. MAR05685
   leucine [cytosol] + Na+ [extracellular] + phenylalanine [extracellular] => leucine [extracellular] + Na+ [cytosol] + phenylalanine [cytosol]
   Genes: V3C99_004581
   Evidence: PMID 14770309, 14770310

914. MAR05728
   leucine [extracellular] + Na+ [extracellular] + phenylalanine [cytosol] => leucine [cytosol] + Na+ [cytosol] + phenylalanine [extracellular]
   Genes: V3C99_004581
   Evidence: PMID 14770309, 14770310

915. MAR05700
   leucine [cytosol] + Na+ [extracellular] + tyrosine [extracellular] => leucine [extracellular] + Na+ [cytosol] + tyrosine [cytosol]
   Genes: V3C99_004581
   Evidence: PMID 14770309, 14770310

916. MAR05729
   leucine [extracellular] + Na+ [extracellular] + tyrosine [cytosol] => leucine [cytosol] + Na+ [cytosol] + tyrosine [extracellular]
   Genes: V3C99_004581
   Evidence: PMID 14770309, 14770310

917. MAR05746
   leucine [cytosol] + Na+ [extracellular] + proline [extracellular] => leucine [extracellular] + Na+ [cytosol] + proline [cytosol]
   Genes: V3C99_004581
   Evidence: PMID 14770309, 14770310

918. MAR05731
   leucine [extracellular] + Na+ [extracellular] + proline [cytosol] => leucine [cytosol] + Na+ [cytosol] + proline [extracellular]
   Genes: V3C99_004581
   Evidence: PMID 14770309, 14770310

919. MAR05776
   leucine [cytosol] + Na+ [extracellular] + valine [extracellular] => leucine [extracellular] + Na+ [cytosol] + valine [cytosol]
   Genes: V3C99_004581
   Evidence: PMID 14770309, 14770310

920. MAR05733
   leucine [extracellular] + Na+ [extracellular] + valine [cytosol] => leucine [cytosol] + Na+ [cytosol] + valine [extracellular]
   Genes: V3C99_004581
   Evidence: PMID 14770309, 14770310

921. MAR05791
   leucine [cytosol] + Na+ [extracellular] + threonine [extracellular] => leucine [extracellular] + Na+ [cytosol] + threonine [cytosol]
   Genes: V3C99_004581
   Evidence: PMID 14770309, 14770310

922. MAR05734
   leucine [extracellular] + Na+ [extracellular] + threonine [cytosol] => leucine [cytosol] + Na+ [cytosol] + threonine [extracellular]
   Genes: V3C99_004581
   Evidence: PMID 14770309, 14770310

923. MAR05916
   leucine [cytosol] + lysine [extracellular] => leucine [extracellular] + lysine [cytosol]
   Genes: (V3C99_009916 or V3C99_011790) and V3C99_004581
   Evidence: PMID 14770309, 14770310

924. MAR05874
   leucine [extracellular] + Na+ [extracellular] + ornithine [cytosol] => leucine [cytosol] + Na+ [cytosol] + ornithine [extracellular]
   Genes: V3C99_004581
   Evidence: PMID 14770309, 14770310

925. MAR05948
   leucine [cytosol] + ornithine [extracellular] => leucine [extracellular] + ornithine [cytosol]
   Genes: (V3C99_009916 or V3C99_011790) and V3C99_004581
   Evidence: PMID 14770309, 14770310

926. Leucine Transport by B0At3 (MAR09892)
   chloride [extracellular] + leucine [extracellular] + Na+ [extracellular] => chloride [cytosol] + leucine [cytosol] + Na+ [cytosol]
   Genes: V3C99_017463

927. MAR05109
   leucine [cytosol] + H+ [inner mitochondria] => H+ [mitochondria] + leucine [mitochondria]

928. Transport of L-Leucine, Mitochondrial (MAR01480), EC 1.1.1.28
   leucine [cytosol] <=> leucine [mitochondria]
   Evidence: PMID 11004451

929. Transport of 3, 4-Dihydroxy-L-Phenylalanine by Lat1 in Association with 4F2Hc, Across the Apical Surface of the Membranes (MAR06859)
   L-dopa [extracellular] + leucine [cytosol] => L-dopa [cytosol] + leucine [extracellular]
   Genes: V3C99_004581 or V3C99_007156
   Evidence: PMID 19035290, 12634921, 12063083, 11546643, 16027961, 11901210
   Note: Hans Gerhard Vogel, Franz J. Hock, Jochen Maas, Dieter Mayer (2006),  Drug discovery and evaluation: Safety and pharmacokinetic assays, Springer publication, Chapter II D, page 456, table 3

930. Transport of Methyl-Histidine by System L Transport (Lat1) (MAR09974), EC 3.1.1.4
   leucine [cytosol] + 3-Methylhistidine [extracellular] <=> leucine [extracellular] + 3-Methylhistidine [cytosol]
   Evidence: PMID 2506342

931. Transport of 3-O-Methyldopa (MAR10162)
   leucine [cytosol] + 3-O-methyldopa [extracellular] <=> 3-O-methyldopa [cytosol] + leucine [extracellular]
   Evidence: PMID 2095572

932. Transport of 3-Methoxy-Tyrosine into Mitochondrial (MAR11469)
   3-O-methyldopa [cytosol] => 3-O-methyldopa [mitochondria]

933. Transport of Methyl-Histidine by System N Transport (MAR09973), EC 3.1.1.4
   Na+ [cytosol] + 3-Methylhistidine [cytosol] <=> Na+ [extracellular] + 3-Methylhistidine [extracellular]
   Evidence: PMID 2506342

934. Transport of Methyl-Histidine by System L Transport (Lat2) (MAR09975), EC 3.1.1.4
   phenylalanine [cytosol] + 3-Methylhistidine [extracellular] <=> phenylalanine [extracellular] + 3-Methylhistidine [cytosol]
   Evidence: PMID 2506342

935. MAR05082
   phenylalanine [cytosol] <=> phenylalanine [extracellular]
   Genes: V3C99_000117 or V3C99_004581 or V3C99_007156 or V3C99_011188 or V3C99_013404
   Evidence: PMID 12930836, 16288981, 911815, 10049700, 10574970, 11389679, 11557028, 11564694, 12824232, 14574404

936. MAR05319
   Na+ [extracellular] + phenylalanine [extracellular] => Na+ [cytosol] + phenylalanine [cytosol]
   Genes: V3C99_011188 or V3C99_013404 or V3C99_017463

937. MAR05502
   phenylalanine [cytosol] + serine [extracellular] <=> phenylalanine [extracellular] + serine [cytosol]
   Genes: V3C99_004581 or V3C99_007156
   Evidence: PMID 14770309, 14770310

938. MAR05523
   phenylalanine [cytosol] + tryptophan [extracellular] <=> phenylalanine [extracellular] + tryptophan [cytosol]
   Genes: V3C99_004581 or V3C99_007156
   Evidence: PMID 14770309, 14770310

939. MAR05533
   phenylalanine [cytosol] + tyrosine [extracellular] <=> phenylalanine [extracellular] + tyrosine [cytosol]
   Genes: V3C99_004581 or V3C99_007156
   Evidence: PMID 14770309, 14770310

940. MAR05536
   phenylalanine [cytosol] + proline [extracellular] <=> phenylalanine [extracellular] + proline [cytosol]
   Genes: V3C99_004581 or V3C99_007156
   Evidence: PMID 14770309, 14770310

941. MAR05538
   phenylalanine [cytosol] + valine [extracellular] <=> phenylalanine [extracellular] + valine [cytosol]
   Genes: V3C99_004581 or V3C99_007156
   Evidence: PMID 14770309, 14770310

942. MAR05539
   phenylalanine [cytosol] + threonine [extracellular] <=> phenylalanine [extracellular] + threonine [cytosol]
   Genes: V3C99_004581 or V3C99_007156
   Evidence: PMID 14770309, 14770310

943. MAR05680
   Na+ [extracellular] + phenylalanine [extracellular] + serine [cytosol] => Na+ [cytosol] + phenylalanine [cytosol] + serine [extracellular]
   Genes: V3C99_004581
   Evidence: PMID 14770309, 14770310

944. MAR05637
   Na+ [extracellular] + phenylalanine [cytosol] + serine [extracellular] => Na+ [cytosol] + phenylalanine [extracellular] + serine [cytosol]
   Genes: V3C99_004581 or V3C99_007156
   Evidence: PMID 14770309, 14770310

945. MAR05681
   methionine [cytosol] + Na+ [extracellular] + phenylalanine [extracellular] => methionine [extracellular] + Na+ [cytosol] + phenylalanine [cytosol]
   Genes: V3C99_004581
   Evidence: PMID 14770309, 14770310

946. MAR05519
   methionine [cytosol] + valine [extracellular] <=> methionine [extracellular] + valine [cytosol]
   Genes: V3C99_004581 or V3C99_007156
   Evidence: PMID 14770309, 14770310

947. MAR05520
   methionine [cytosol] + threonine [extracellular] <=> methionine [extracellular] + threonine [cytosol]
   Genes: V3C99_004581 or V3C99_007156
   Evidence: PMID 14770309, 14770310

948. MAR05650
   methionine [extracellular] + Na+ [extracellular] + serine [cytosol] => methionine [cytosol] + Na+ [cytosol] + serine [extracellular]
   Genes: V3C99_004581 or V3C99_007156
   Evidence: PMID 14770309, 14770310

949. MAR05635
   methionine [cytosol] + Na+ [extracellular] + serine [extracellular] => methionine [extracellular] + Na+ [cytosol] + serine [cytosol]
   Genes: V3C99_004581 or V3C99_007156
   Evidence: PMID 14770309, 14770310

950. MAR05651
   methionine [extracellular] + Na+ [extracellular] + tryptophan [cytosol] => methionine [cytosol] + Na+ [cytosol] + tryptophan [extracellular]
   Genes: V3C99_004581 or V3C99_007156
   Evidence: PMID 14770309, 14770310

951. MAR05666
   methionine [cytosol] + Na+ [extracellular] + tryptophan [extracellular] => methionine [extracellular] + Na+ [cytosol] + tryptophan [cytosol]
   Genes: V3C99_004581 or V3C99_007156
   Evidence: PMID 14770309, 14770310

952. MAR05652
   methionine [extracellular] + Na+ [extracellular] + phenylalanine [cytosol] => methionine [cytosol] + Na+ [cytosol] + phenylalanine [extracellular]
   Genes: V3C99_004581 or V3C99_007156
   Evidence: PMID 14770309, 14770310

953. MAR05696
   methionine [cytosol] + Na+ [extracellular] + tyrosine [extracellular] => methionine [extracellular] + Na+ [cytosol] + tyrosine [cytosol]
   Genes: V3C99_004581
   Evidence: PMID 14770309, 14770310

954. MAR05653
   methionine [extracellular] + Na+ [extracellular] + tyrosine [cytosol] => methionine [cytosol] + Na+ [cytosol] + tyrosine [extracellular]
   Genes: V3C99_004581 or V3C99_007156
   Evidence: PMID 14770309, 14770310

955. MAR05741
   methionine [cytosol] + Na+ [extracellular] + proline [extracellular] => methionine [extracellular] + Na+ [cytosol] + proline [cytosol]
   Genes: V3C99_004581
   Evidence: PMID 14770309, 14770310

956. MAR05656
   methionine [extracellular] + Na+ [extracellular] + proline [cytosol] => methionine [cytosol] + Na+ [cytosol] + proline [extracellular]
   Genes: V3C99_004581 or V3C99_007156
   Evidence: PMID 14770309, 14770310

957. MAR05771
   methionine [cytosol] + Na+ [extracellular] + valine [extracellular] => methionine [extracellular] + Na+ [cytosol] + valine [cytosol]
   Genes: V3C99_004581
   Evidence: PMID 14770309, 14770310

958. MAR05658
   methionine [extracellular] + Na+ [extracellular] + valine [cytosol] => methionine [cytosol] + Na+ [cytosol] + valine [extracellular]
   Genes: V3C99_004581 or V3C99_007156
   Evidence: PMID 14770309, 14770310

959. MAR05786
   methionine [cytosol] + Na+ [extracellular] + threonine [extracellular] => methionine [extracellular] + Na+ [cytosol] + threonine [cytosol]
   Genes: V3C99_004581
   Evidence: PMID 14770309, 14770310

960. MAR05659
   methionine [extracellular] + Na+ [extracellular] + threonine [cytosol] => methionine [cytosol] + Na+ [cytosol] + threonine [extracellular]
   Genes: V3C99_004581 or V3C99_007156
   Evidence: PMID 14770309, 14770310

961. MAR05943
   methionine [cytosol] + ornithine [extracellular] => methionine [extracellular] + ornithine [cytosol]
   Genes: (V3C99_009916 or V3C99_011790) and V3C99_004581
   Evidence: PMID 14770309, 14770310

962. MAR05849
   methionine [extracellular] + Na+ [extracellular] + ornithine [cytosol] => methionine [cytosol] + Na+ [cytosol] + ornithine [extracellular]
   Genes: V3C99_004581
   Evidence: PMID 14770309, 14770310

963. MAR05112
   methionine [cytosol] => methionine [mitochondria]
   Evidence: PMID 911815, 12930836, 16288981

964. MAR05942
   ornithine [extracellular] + serine [cytosol] => ornithine [cytosol] + serine [extracellular]
   Genes: (V3C99_009916 or V3C99_011790) and V3C99_004581
   Evidence: PMID 14770309, 14770310

965. MAR05844
   Na+ [extracellular] + ornithine [cytosol] + serine [extracellular] => Na+ [cytosol] + ornithine [extracellular] + serine [cytosol]
   Genes: V3C99_004581
   Evidence: PMID 14770309, 14770310

966. MAR05944
   ornithine [extracellular] + tryptophan [cytosol] => ornithine [cytosol] + tryptophan [extracellular]
   Genes: (V3C99_009916 or V3C99_011790) and V3C99_004581
   Evidence: PMID 14770309, 14770310

967. MAR05854
   Na+ [extracellular] + ornithine [cytosol] + tryptophan [extracellular] => Na+ [cytosol] + ornithine [extracellular] + tryptophan [cytosol]
   Genes: V3C99_004581
   Evidence: PMID 14770309, 14770310

968. MAR05945
   ornithine [extracellular] + phenylalanine [cytosol] => ornithine [cytosol] + phenylalanine [extracellular]
   Genes: (V3C99_009916 or V3C99_011790) and V3C99_004581
   Evidence: PMID 14770309, 14770310

969. MAR05859
   Na+ [extracellular] + ornithine [cytosol] + phenylalanine [extracellular] => Na+ [cytosol] + ornithine [extracellular] + phenylalanine [cytosol]
   Genes: V3C99_004581
   Evidence: PMID 14770309, 14770310

970. MAR05946
   ornithine [extracellular] + tyrosine [cytosol] => ornithine [cytosol] + tyrosine [extracellular]
   Genes: (V3C99_009916 or V3C99_011790) and V3C99_004581
   Evidence: PMID 14770309, 14770310

971. MAR05864
   Na+ [extracellular] + ornithine [cytosol] + tyrosine [extracellular] => Na+ [cytosol] + ornithine [extracellular] + tyrosine [cytosol]
   Genes: V3C99_004581
   Evidence: PMID 14770309, 14770310

972. MAR05949
   ornithine [extracellular] + proline [cytosol] => ornithine [cytosol] + proline [extracellular]
   Genes: (V3C99_009916 or V3C99_011790) and V3C99_004581
   Evidence: PMID 14770309, 14770310

973. MAR05879
   Na+ [extracellular] + ornithine [cytosol] + proline [extracellular] => Na+ [cytosol] + ornithine [extracellular] + proline [cytosol]
   Genes: V3C99_004581
   Evidence: PMID 14770309, 14770310

974. MAR05951
   ornithine [extracellular] + valine [cytosol] => ornithine [cytosol] + valine [extracellular]
   Genes: (V3C99_009916 or V3C99_011790) and V3C99_004581
   Evidence: PMID 14770309, 14770310

975. MAR05889
   Na+ [extracellular] + ornithine [cytosol] + valine [extracellular] => Na+ [cytosol] + ornithine [extracellular] + valine [cytosol]
   Genes: V3C99_004581
   Evidence: PMID 14770309, 14770310

976. MAR05952
   ornithine [extracellular] + threonine [cytosol] => ornithine [cytosol] + threonine [extracellular]
   Genes: (V3C99_009916 or V3C99_011790) and V3C99_004581
   Evidence: PMID 14770309, 14770310

977. MAR05894
   Na+ [extracellular] + ornithine [cytosol] + threonine [extracellular] => Na+ [cytosol] + ornithine [extracellular] + threonine [cytosol]
   Genes: V3C99_004581
   Evidence: PMID 14770309, 14770310

978. MAR05954
   isoleucine [cytosol] + ornithine [extracellular] => isoleucine [extracellular] + ornithine [cytosol]
   Genes: (V3C99_009916 or V3C99_011790) and V3C99_004581
   Evidence: PMID 14770309, 14770310

979. MAR05902
   isoleucine [extracellular] + lysine [cytosol] + Na+ [extracellular] => isoleucine [cytosol] + lysine [extracellular] + Na+ [cytosol]
   Genes: V3C99_004581
   Evidence: PMID 14770309, 14770310

980. MAR05922
   isoleucine [cytosol] + lysine [extracellular] => isoleucine [extracellular] + lysine [cytosol]
   Genes: (V3C99_009916 or V3C99_011790) and V3C99_004581
   Evidence: PMID 14770309, 14770310

981. MAR05904
   isoleucine [extracellular] + Na+ [extracellular] + ornithine [cytosol] => isoleucine [cytosol] + Na+ [cytosol] + ornithine [extracellular]
   Genes: V3C99_004581
   Evidence: PMID 14770309, 14770310

982. MAR05107
   isoleucine [cytosol] + H+ [inner mitochondria] => H+ [mitochondria] + isoleucine [mitochondria]

983. Transport of Isoleucine, Mitochondrial (MAR01464), EC 1.1.1.42
   isoleucine [cytosol] <=> isoleucine [mitochondria]
   Evidence: PMID 11004451

984. Iso-Leucine Transport by B0At3 (MAR09891)
   chloride [extracellular] + isoleucine [extracellular] + Na+ [extracellular] => chloride [cytosol] + isoleucine [cytosol] + Na+ [cytosol]
   Genes: V3C99_017463

985. MAR05877
   lysine [cytosol] + Na+ [extracellular] + proline [extracellular] => lysine [extracellular] + Na+ [cytosol] + proline [cytosol]
   Genes: V3C99_004581
   Evidence: PMID 14770309, 14770310

986. MAR05917
   lysine [extracellular] + proline [cytosol] => lysine [cytosol] + proline [extracellular]
   Genes: (V3C99_009916 or V3C99_011790) and V3C99_004581
   Evidence: PMID 14770309, 14770310

987. MAR05887
   lysine [cytosol] + Na+ [extracellular] + valine [extracellular] => lysine [extracellular] + Na+ [cytosol] + valine [cytosol]
   Genes: V3C99_004581
   Evidence: PMID 14770309, 14770310

988. MAR05919
   lysine [extracellular] + valine [cytosol] => lysine [cytosol] + valine [extracellular]
   Genes: (V3C99_009916 or V3C99_011790) and V3C99_004581
   Evidence: PMID 14770309, 14770310

989. MAR05892
   lysine [cytosol] + Na+ [extracellular] + threonine [extracellular] => lysine [extracellular] + Na+ [cytosol] + threonine [cytosol]
   Genes: V3C99_004581
   Evidence: PMID 14770309, 14770310

990. MAR05920
   lysine [extracellular] + threonine [cytosol] => lysine [cytosol] + threonine [extracellular]
   Genes: (V3C99_009916 or V3C99_011790) and V3C99_004581
   Evidence: PMID 14770309, 14770310

991. MAR06302
   lysine [cytosol] + ornithine [mitochondria] + H+ [inner mitochondria] => H+ [mitochondria] + lysine [mitochondria] + ornithine [cytosol]
   Genes: V3C99_002294
   Evidence: PMID 14598172

992. MAR06301
   lysine [mitochondria] + ornithine [cytosol] + H+ [inner mitochondria] => H+ [mitochondria] + lysine [cytosol] + ornithine [mitochondria]
   Genes: V3C99_002294
   Evidence: PMID 14598172

993. MAR06304
   histidine [mitochondria] + lysine [cytosol] + H+ [inner mitochondria] => H+ [mitochondria] + histidine [cytosol] + lysine [mitochondria]
   Genes: V3C99_002294
   Evidence: PMID 14598172

994. MAR06303
   H+ [cytosol] + histidine [cytosol] + lysine [mitochondria] => H+ [mitochondria] + histidine [mitochondria] + lysine [cytosol]
   Genes: V3C99_002294
   Evidence: PMID 14598172

995. MAR06314
   histidine [mitochondria] + ornithine [cytosol] + H+ [inner mitochondria] => H+ [mitochondria] + histidine [cytosol] + ornithine [mitochondria]
   Genes: V3C99_002294
   Evidence: PMID 14598172

996. MAR06313
   H+ [cytosol] + histidine [cytosol] + ornithine [mitochondria] => H+ [mitochondria] + histidine [mitochondria] + ornithine [cytosol]
   Genes: V3C99_002294
   Evidence: PMID 14598172

997. MAR06315
   citrulline [cytosol] + histidine [mitochondria] + H+ [inner mitochondria] => citrulline [mitochondria] + H+ [mitochondria] + histidine [cytosol]
   Genes: V3C99_002294
   Evidence: PMID 14598172

998. MAR06306
   citrulline [mitochondria] + lysine [cytosol] + H+ [inner mitochondria] => citrulline [cytosol] + H+ [mitochondria] + lysine [mitochondria]
   Genes: V3C99_002294
   Evidence: PMID 14598172

999. MAR06305
   citrulline [cytosol] + H+ [cytosol] + lysine [mitochondria] => citrulline [mitochondria] + H+ [mitochondria] + lysine [cytosol]
   Genes: V3C99_002294
   Evidence: PMID 14598172

1000. MAR06316
   citrulline [mitochondria] + histidine [cytosol] + H+ [inner mitochondria] => citrulline [cytosol] + H+ [mitochondria] + histidine [mitochondria]
   Genes: V3C99_002294
   Evidence: PMID 14598172

1001. MAR06318
   citrulline [cytosol] + H+ [cytosol] + ornithine [mitochondria] => citrulline [mitochondria] + H+ [mitochondria] + ornithine [cytosol]
   Genes: V3C99_002294
   Evidence: PMID 14598172

1002. MAR06317
   citrulline [mitochondria] + ornithine [cytosol] + H+ [inner mitochondria] => citrulline [cytosol] + H+ [mitochondria] + ornithine [mitochondria]
   Genes: V3C99_002294
   Evidence: PMID 14598172

1003. MAR07759
   citrulline [cytosol] <=> citrulline [Golgi apparatus]
   Genes: V3C99_012971

1004. Citrulline Mitochondrial Transport via Proton Antiport (MAR00124), EC 3.2.1.14
   citrulline [mitochondria] <=> citrulline [cytosol]
   Genes: V3C99_002294
   Evidence: PMID 14598172

1005. Mitochondrial Carrier (Mc) Tcdb:2.A.29.19.1 (MAR02271)
   citrulline [cytosol] + ornithine [mitochondria] => citrulline [mitochondria] + ornithine [cytosol]
   Genes: V3C99_002294
   Evidence: PMID 14770309, 14770310

1006. MAR06327
   citrulline [mitochondria] + H+ [inner mitochondria] => citrulline [cytosol] + H+ [mitochondria]
   Genes: V3C99_002294
   Evidence: PMID 14598172, 8132483

1007. MAR05105
   H+ [cytosol] + ornithine [mitochondria] => H+ [mitochondria] + ornithine [cytosol]
   Genes: V3C99_002294
   Evidence: PMID 14598172, 8132483

1008. MAR06326
   histidine [mitochondria] + H+ [inner mitochondria] => H+ [mitochondria] + histidine [cytosol]
   Genes: V3C99_002294
   Evidence: PMID 14598172, 8132483

1009. MAR06325
   histidine [cytosol] + H+ [inner mitochondria] => H+ [mitochondria] + histidine [mitochondria]
   Genes: V3C99_002294

1010. MAR08016
   lysine [cytosol] => lysine [peroxisome]

1011. MAR08918
   lysine [cytosol] <=> lysine [nucleus]

1012. MAR06321
   H+ [cytosol] + lysine [mitochondria] => H+ [mitochondria] + lysine [cytosol]
   Genes: V3C99_002294
   Evidence: PMID 14598172, 8132483

1013. MAR05091
   threonine [extracellular] => threonine [cytosol]
   Genes: V3C99_000117 or V3C99_004581 or V3C99_007156 or V3C99_011188 or V3C99_013404
   Evidence: PMID 12930836, 16288981, 911815, 10049700, 10574970, 11389679, 11557028, 11564694, 12824232, 14574404

1014. MAR05509
   serine [cytosol] + threonine [extracellular] <=> serine [extracellular] + threonine [cytosol]
   Genes: V3C99_004581 or V3C99_007156
   Evidence: PMID 14770309, 14770310

1015. MAR05079
   serine [extracellular] => serine [cytosol]
   Genes: V3C99_000117 or V3C99_004581 or V3C99_007156 or V3C99_011188 or V3C99_013404
   Evidence: PMID 12930836, 16288981, 911815, 10049700, 10574970, 11389679, 11557028, 11564694, 12824232, 14574404

1016. MAR05501
   serine [cytosol] + tryptophan [extracellular] <=> serine [extracellular] + tryptophan [cytosol]
   Genes: V3C99_004581 or V3C99_007156
   Evidence: PMID 14770309, 14770310

1017. MAR05503
   serine [cytosol] + tyrosine [extracellular] <=> serine [extracellular] + tyrosine [cytosol]
   Genes: V3C99_004581 or V3C99_007156
   Evidence: PMID 14770309, 14770310

1018. MAR05508
   serine [cytosol] + valine [extracellular] <=> serine [extracellular] + valine [cytosol]
   Genes: V3C99_004581 or V3C99_007156
   Evidence: PMID 14770309, 14770310

1019. MAR05636
   Na+ [extracellular] + serine [extracellular] + tryptophan [cytosol] => Na+ [cytosol] + serine [cytosol] + tryptophan [extracellular]
   Genes: V3C99_004581 or V3C99_007156
   Evidence: PMID 14770309, 14770310

1020. MAR05665
   Na+ [extracellular] + serine [cytosol] + tryptophan [extracellular] => Na+ [cytosol] + serine [extracellular] + tryptophan [cytosol]
   Genes: V3C99_004581 or V3C99_007156
   Evidence: PMID 14770309, 14770310

1021. MAR05638
   Na+ [extracellular] + serine [extracellular] + tyrosine [cytosol] => Na+ [cytosol] + serine [cytosol] + tyrosine [extracellular]
   Genes: V3C99_004581 or V3C99_007156
   Evidence: PMID 14770309, 14770310

1022. MAR05695
   Na+ [extracellular] + serine [cytosol] + tyrosine [extracellular] => Na+ [cytosol] + serine [extracellular] + tyrosine [cytosol]
   Genes: V3C99_004581
   Evidence: PMID 14770309, 14770310

1023. MAR05641
   Na+ [extracellular] + proline [cytosol] + serine [extracellular] => Na+ [cytosol] + proline [extracellular] + serine [cytosol]
   Genes: V3C99_004581 or V3C99_007156
   Evidence: PMID 14770309, 14770310

1024. MAR05527
   proline [cytosol] + tryptophan [extracellular] <=> proline [extracellular] + tryptophan [cytosol]
   Genes: V3C99_004581 or V3C99_007156
   Evidence: PMID 14770309, 14770310

1025. MAR05544
   proline [cytosol] + tyrosine [extracellular] <=> proline [extracellular] + tyrosine [cytosol]
   Genes: V3C99_004581 or V3C99_007156
   Evidence: PMID 14770309, 14770310

1026. MAR05564
   proline [cytosol] + valine [extracellular] <=> proline [extracellular] + valine [cytosol]
   Genes: V3C99_004581 or V3C99_007156
   Evidence: PMID 14770309, 14770310

1027. MAR05565
   proline [cytosol] + threonine [extracellular] <=> proline [extracellular] + threonine [cytosol]
   Genes: V3C99_004581 or V3C99_007156
   Evidence: PMID 14770309, 14770310

1028. MAR05740
   Na+ [extracellular] + proline [extracellular] + serine [cytosol] => Na+ [cytosol] + proline [cytosol] + serine [extracellular]
   Genes: V3C99_004581
   Evidence: PMID 14770309, 14770310

1029. MAR05671
   Na+ [extracellular] + proline [cytosol] + tryptophan [extracellular] => Na+ [cytosol] + proline [extracellular] + tryptophan [cytosol]
   Genes: V3C99_004581 or V3C99_007156
   Evidence: PMID 14770309, 14770310

1030. MAR05742
   Na+ [extracellular] + proline [extracellular] + tryptophan [cytosol] => Na+ [cytosol] + proline [cytosol] + tryptophan [extracellular]
   Genes: V3C99_004581
   Evidence: PMID 14770309, 14770310

1031. MAR05686
   Na+ [extracellular] + phenylalanine [extracellular] + proline [cytosol] => Na+ [cytosol] + phenylalanine [cytosol] + proline [extracellular]
   Genes: V3C99_004581
   Evidence: PMID 14770309, 14770310